Pathway figure: Candidate genes of SARS-CoV-2 gender susceptibility
Paper: Candidate genes of SARS-CoV-2 gender susceptibility. Cristina Russo, et al. Sci Rep. 2021;11:21968. PMC8578384, F3
Candidate Homo sapiens genes, from OCR of the figure and alias matching: HMGB1, SERPING1, GC, TMPRSS2, ADAM10, CCL4, CCL11, AR, ENPEP, ACE2, IRF3, TLR4, BST2, GATA1, TLR9, TLR7

Caption: SERPING1 encodes C1INH, which suppresses complement and coagulation cascades and prevents inflammation. SERPING1 in the testis could prevent thrombotic risk. The interaction of several CoV2 proteins (ORF 3b, ORF7b, ORF14, nsp2ab, nsp13ab, nsp14ab and nsp8ab) with C1-INH can be inhibited during viral infection, leading to a predisposition to activate the complement cascade, the bradykinin pathway and the intrinsic coagulation cascade. The deletion in N-terminal region of SERPING1 by SARS-CoV-2 may block its function and increase inflammatory processes. Deteriorated SERPING1 expression caused by CoV2 interacting proteins could activate the intrinsic coagulation pathway, inducing a pro-coagulant state. CCR5 is involved in the pathology of SARS-CoV-2. In SARS-CoV-2 the chemotactic factors such as CCL4, CCL8, and CCL11 sharing CCR5 as a receptor are upregulated. ADAM10 is correlated with ACE2 cleavage regulation in human airway epithelia. BST2 reduces SARS-CoV-2 RNA replication. BST-2 is strongly induced after exposure to IFN through IRF1. BST2 expression is modulated by the TLR4/PI3K signaling pathway. Activation of TLR4 results in TRIF/IRF3-mediated positive regulation of BST-2. TLR7, TLR8 and TLR9 are predominantly localized in intracellular compartments and form the key gatekeepers in detecting and combating viral infections. In COVID-19 patients, host tetherin-mediated virion endocytosis may control TLR9 recognition to restrain immune cell responses. Several host factors such as the HMGB1 facilitate entry of self-DNA into the endosomes of pDCs, where they trigger TLR9 to induce type 1 IFN responses. GATA-1 is a potent repressor of CCR5 expression. CCR5 inhibition decreases IL-6 and SARS-CoV-2 plasma viremia.
